Pathway figure: AIM2 inflammasome activation
Paper: Role of AIM2 inflammasome in inflammatory diseases, cancer and infection. Bhesh Raj Sharma, et al. Eur J Immunol. ;49(11):1998-2011. PMC7015662, F1
Possible Homo sapiens genes, matched automatically to the figure's text: IRF9, AIM2, GBP5, GSDMD, PIF1

Caption: Regulation of AIM2 inflammasome activation. AIM2 is a dsDNA sensor and is composed of C-terminal HIN-200 domain and N-terminal pyrin domain. AIM2 forms an inflammasome when dsDNA from a number of microbial pathogens and host DNA from cellular damage binds to the HIN-200 domain of AIM2. The cytosolic bacterium Francisella novicida induces the production of type I IFNs via the c-GAS/STING pathway. Type I interferons activate IRF1. IRF1 then induces the upregulation of Gbp5 and Irgb10. These interferon-inducible proteins directly attack the bacterial membrane of F. novicida, releasing its DNA into the cytoplasm; its DNA binds to AIM2. The DNA virus MCMV, transfected poly(dA:dT), host DNA from cellular damage and fungal ligands from Aspergillus fumigatus activate AIM2 via a non-canonical pathway bypassing the requirement of type I IFNs. Ionizing radiation induces dsDNA breaks in host cells, leading to the redistribution of AIM2 and ASC into the DNA breakage area of nucleus. AIM2 and ASC then translocate to the cytoplasm to assemble an inflammasome complex. AIM2 activation can be inhibited by a mouse p202, a bipartite protein containing two HIN domains that interact with the HIN domain of AIM2. AIM2 can also be inhibited by human POP1 and POP3. During inflammasome activation, ASC brings caspase-1 to the inflammasome complex by CARD-CARD interactions. Activated caspase-1 then leads to the induction of pyroptosis via the proteolytic cleavage of the N-terminal domain of gasdermin-D that generates pores on the host cell membrane from which the proteolytically cleaved form of proinflammatory cytokines IL-1β and IL-18 are released.
